MNXR201734: reaction in the MetaNetX namespace

Reaction: a dicarboxylate [side 1] + dehydroepiandrosterone 3-sulfate [side 2] = a dicarboxylate [side 2] + dehydroepiandrosterone 3-sulfate [side 1]
Mass and charge balanced. Transport between compartments.

The same reaction in each source database:
- Rhea 72451: dehydroepiandrosterone 3-sulfate(out) + a dicarboxylate(in) = dehydroepiandrosterone 3-sulfate(in) + a dicarboxylate(out)
